ORP1C, OSBP(oxysterol binding protein)-related protein 1C (Arabidopsis thaliana)
============================================================

Lipid-related gene in the LIPID MAPS Proteome Database (LMP010718). Gene ID 826368. UniProt Q8L751, F4JFW6.

Synonyms: OSBP(oxysterol binding protein)-related protein 1C; T12G13.20; T12G13_20
Function: May be involved in the transport of sterols. {ECO:0000250}.
Similarity: Belongs to the OSBP family. {ECO:0000305}.
Similarity: Contains 1 PH domain. {ECO:0000255 PROSITE- ProRule:PRU00145}.
Tissue Specificity: Expressed in roots, leaves, stems, flowers and pollen. {ECO:0000269 PubMed:16897474}.
GO function: lipid binding (IEA)
GO process: lipid transport (IEA)
Domains: Oxysterol-binding protein; Pleckstrin homology domain; Pleckstrin homology-like domain